Type: small molecule
Organism: Homo sapiens

Curated causal relations that act on it:
1. AANAT (Serotonin N-acetyltransferase) up-regulates the quantity of [this small molecule] by chemical modification.
  Evidence (PMID 22775292; in vitro): Here, we present the X-ray crystal structure of human N-acetyl serotonin methyltransferase (ASMT), the last enzyme of the melatonin biosynthesis pathway. Melatonin synthesis requires serotonin, which is first acetylated by the arylalkylamine N-acetyltransferase (AA-NAT) to produce N-acetyl serotonin (NAS) (Fig. 1A). Then, acetyl serotonin methyltransferase (ASMT, also known as hydroxyindole O-methyltransferase or HIOMT) produces melatonin by transferring a methyl group from the cofactor S-adenosyl-L-methionine (SAM) to NAS.

Regulated entity: N-acetylserotonin
Identifier: CHEBI:17697